MNXR206028: reaction in the MetaNetX namespace

Reaction: PMF (MNXM01) [side 1] + Lysyl-Glutamyl-Glutamate (MNXM1560670) [side 1] = PMF (MNXM01) [side 2] + Lysyl-Glutamyl-Glutamate (MNXM1560670) [side 2]
Mass and charge balanced. Transport between compartments.

The same reaction in each source database:
- VMH LYSGLUGLUt: h [extracellular] + Lysyl-Glutamyl-Glutamate [extracellular] => h [cytosol] + Lysyl-Glutamyl-Glutamate [cytosol]
